Pathway figure: Updated most likely pathway for acylCer formation (November 2010)
Paper: The role of fatty acid elongation in epidermal structure and function. Yoshikazu Uchida. Dermatoendocrinol. 2011 Apr-Jun;3(2):65-69. PMC3117004, Figure 2
Possible Homo sapiens genes, matched automatically to the figure's text: DGAT2, TG, ELOVL4

Caption: Updated most likely pathway for acylCer formation (November 2010). AcylCer formation requires unique biochemical steps, which include VLFA synthesis, ω-hydroxylation and ω-O-esterification. ELOVL4 and a cytochrome P-450 enzyme account for VLFA synthesis and ω-hydroxylation, respectively. Linoleic acid, an essential FA, is a predominant lipid species in ω-O-esterified FA. CE, cornified envelope; LA, linoleic acid; Sp, sphingoid base; and DGAT2, acylCoA:diacylglycerol acyltransferase 2.
